Reaction: UDP-N-acetyl-D-glucosamine:dolichyl-phosphate N-acetyl-D-glucosamine phosphotransferase
KEGG reaction R05969

[Equation]
UDP-N-acetyl-alpha-D-glucosamine + Dolichyl phosphate <=> UMP + N-Acetyl-D-glucosaminyldiphosphodolichol

[Compounds]
UDP-N-acetyl-alpha-D-glucosamine (C00043, C17H27N3O17P2)
UMP (C00105, C9H13N2O9P)
Dolichyl phosphate (C00110, C20H37O4P(C5H8)n)

[Substrate-product pairs]
UDP-N-acetyl-alpha-D-glucosamine / UMP (RC00002)

[Pathways]
N-Glycan biosynthesis (map00510)
Metabolic pathways (map01100)

[Modules]
N-glycan precursor biosynthesis (M00055)

[Enzymes]
UDP-N-acetylglucosamine---dolichyl-phosphate N-acetylglucosaminephosphotransferase (EC 2.7.8.15)

[Orthologs]
UDP-N-acetylglucosamine--dolichyl-phosphate N-acetylglucosaminephosphotransferase (ALG7, DPAGT1, K01001): human DPAGT1; budding yeast ALG7; Arabidopsis GPT, AT3G57220

[Comment]
Same as: R01007
